Left side:
- prostaglandin C1 [prostaglandin C1(1−)]: CHEBI:57399; formula C20H31O4, charge -1; SMILES CCCCC[C@H](O)/C=C/C1=CCC(=O)[C@@H]1CCCCCCC(=O)[O-]
Right side:
- prostaglandin B1 [prostaglandin B1(1−)]: CHEBI:133393; formula C20H31O4, charge -1; SMILES CCCCC[C@H](O)/C=C/C1=C(CCCCCCC(=O)[O-])C(=O)CC1
Reaction SMILES (left to right): CCCCC[C@H](O)/C=C/C1=CCC(=O)[C@@H]1CCCCCCC(=O)[O-]>>CCCCC[C@H](O)/C=C/C1=C(CCCCCCC(=O)[O-])C(=O)CC1
Status: approved, chemically balanced.

Literature: PMID:4420472, PMID:4824819, PMID:234423

These participants make up RHEA:50552: prostaglandin C1 = prostaglandin B1
